Caption: Metabolic pathway map showing the metabolites and their differences in the deltamethrin-resistant (DR) and deltamethrin-susceptible (DS) strains. Each dot stands for a specific metabolite. Red dots represent higher abundance in DR strain, blue dots represent lower abundance in DR strains, and black dots indicate no significant difference were found between DR and DS strain. All differences in abundance were statistically significant (P < 0.05) by Student’s t-test. Compounds colored in gray circles represent the metabolites not detected in this study but known to function in the relative pathway. The colored ellipses in the map show metabolic pathways, and the colored circles show the metabolites detected in this study. All of these were set according to the reference of the metabolic map of Aedes Aegypti (https://www.kegg.jp/kegg-bin/show_pathway?map01100).
Paper: The Differential Metabolic Profiles Between Deltamethrin-Resistant and -Susceptible Strains of Aedes albopictus (Diptera: Culicidae) by 1H-NMR. Lianfen Huang, et al. J Med Entomol. 2021 May;58(3):1256-1263. PMC8122240, F7
Pathway figure: Differential Metabolic Profiles Between Deltamethrin-Resistant and -Susceptible Strains of Aedes albopictus (Diptera: Culicidae) by 1H-NMR
